a percarboxylic acid + H2O = a carboxylate + H2O2 + H(+)
Rhea reaction RHEA:68396

Left side:
- a percarboxylic acid [a peroxy acid]: CHEBI:177878; formula CHO3R, charge 0; SMILES *C(=O)OO
- H2O [water]: CHEBI:15377; formula H2O, charge 0; SMILES O
Right side:
- a carboxylate [carboxylic acid anion]: CHEBI:29067; formula CO2R, charge -1; SMILES [1*]C(=O)[O-]
- H2O2 [hydrogen peroxide]: CHEBI:16240; formula H2O2, charge 0; SMILES OO
- H(+) [hydron]: CHEBI:15378; formula H, charge 1; SMILES [H+]
Reaction SMILES (left to right): *C(=O)OO.[H]O[H]>>[1*]C(=O)[O-].[H]OO[H].[H+]
Status: approved, chemically balanced.
General form of 1 reaction(s):
- peracetic acid + H2O = acetate + H2O2 + H(+) (RHEA:68392)

Enzymes curated in Swiss-Prot (2 proteins, 2 organisms):
- Acinetobacter calcoaceticus: dch, Bifunctional esterase/perhydrolase DCH (Q83WC8; experimental; PMID:12542698)
- Pseudomonas fluorescens: estF, Arylesterase (P22862; experimental; PMID:15803517, PMID:20112920, PMID:22618813)

Literature: PMID:12542698, PMID:15803517
